1-aminocyclopropane-1-carboxylate synthase
EC 4.4.1.14
Class: Lyases > Carbon-sulfur lyases > Carbon-sulfur lyases (only sub-subclass identified to date)
Systematic name: S-adenosyl-L-methionine S-methyl-5'-thioadenosine-lyase (1-aminocyclopropane-1-carboxylate-forming)
Also called: 1-aminocyclopropanecarboxylate synthase; 1-aminocyclopropane-1-carboxylic acid synthase; 1-aminocyclopropane-1-carboxylate synthetase; aminocyclopropanecarboxylic acid synthase; aminocyclopropanecarboxylate synthase; ACC synthase; S-adenosyl-L-methionine methylthioadenosine-lyase; S-adenosyl-L-methionine methylthioadenosine-lyase (1-aminocyclopropane-1-carboxylate-forming)

[Reaction]
* S-adenosyl-L-methionine = 1-aminocyclopropane-1-carboxylate + S-methyl-5'-thioadenosine

[Reactions in KEGG]
* S-Adenosyl-L-methionine <=> 1-Aminocyclopropane-1-carboxylate + 5'-Methylthioadenosine (R00179)

[Substrates]
* S-adenosyl-L-methionine

[Products]
* 1-aminocyclopropane-1-carboxylate; S-methyl-5'-thioadenosine

[Pathways]
* Cysteine and methionine metabolism (map00270)
* Metabolic pathways (map01100)
* Biosynthesis of secondary metabolites (map01110)

[Comment]
* A pyridoxal 5'-phosphate protein. The enzyme catalyses an alpha,gamma-elimination.

[Orthologs]
* 1-aminocyclopropane-1-carboxylate synthase (ACS, K01762): Arabidopsis ACS4, ACS9, ACS11, ACS7, ACS8, ACS5
* 1-aminocyclopropane-1-carboxylate synthase 1/2/6 (ACS1_2_6, K20772): Arabidopsis ACS2, ACS1, ACS6

[History]
* EC 4.4.1.14 created 1984, modified 2021

[References]
* Boller T et al. Assay for and enzymatic formation of an ethylene precursor, 1-aminocyclopropane-1-carboxylic acid. Planta 145:293-303 (1979) PMID:24317737
* Yu YB et al. 1-Aminocyclopropanecarboxylate synthase, a key enzyme in ethylene biosynthesis. Arch Biochem Biophys 198:280-6 (1979) PMID:507845
